Ortholog: two-component system, OmpR family, sensor histidine kinase PhoQ
KEGG ortholog K07637
Symbol: phoQ
EC: 2.7.13.3

Pathways:
* Cationic antimicrobial peptide (CAMP) resistance (map01503)
* Two-component system (map02020)

Modules:
* Cationic antimicrobial peptide (CAMP) resistance, protease PgtE (M00744)

Functional classification:
* KEGG Orthology (KO) > Brite Hierarchies > Protein families: metabolism > Protein kinases
* KEGG Orthology (KO) > Brite Hierarchies > Protein families: signaling and cellular processes > Two-component system
* KEGG Orthology (KO) > Brite Hierarchies > Protein families: signaling and cellular processes > Antimicrobial resistance genes
* Enzymes > 2. Transferases > 2.7  Transferring phosphorus-containing groups > 2.7.13  Protein-histidine kinases > 2.7.13.3  histidine kinase
* Protein kinases > Histidine kinases > OmpR family
* Two-component system > OmpR family > PhoQ-PhoP (magnesium transport)
* Antimicrobial resistance genes > Gene sets > CAMP resistance modules > Cationic antimicrobial peptide (CAMP) resistance, protease PgtE

Genes in model organisms:
* Escherichia coli K-12 MG1655: phoQ
* Pseudomonas aeruginosa PAO1: phoQ

Cross-references:
* COG: COG0642
* GO: 0000155

References:
* Kato A et al. Molecular characterization of the PhoP-PhoQ two-component system in Escherichia coli K-12: identification of extracellular Mg2+-responsive promoters. J Bacteriol 181:5516-20 (1999) doi:10.1128/JB.181.17.5516-5520.1999
